Reaction: CO2 + 4-Chlorobenzaldehyde = 4-Chloro-2-Oxobenzeneacetic acid
Not balanced or not checked.

The same reaction in each source database:
- SABIO-RK: 4-Chloro-2-Oxobenzeneacetic acid = CO2 + 4-Chlorobenzaldehyde

Names: indolepyruvate decarboxylase
EC numbers: 4.1.1.74 (indolepyruvate decarboxylase)
Source identifiers: SABIO-RK 6860
MetaNetX MNXR133004
